Pigment biosynthesis in Claviceps purpurea (strain 20.1) (Ergot fungus) (Sphacelia segetum)

Class: Pigment biosynthesis

Member: FAD-dependent monooxygenase CPUR_05423, gene CPUR_05423, UniProt M1W850, EC 1.-.-.-
  Cofactors: FAD
  Function: FAD-dependent monooxygenase; part of the ergochrome gene cluster responsible for the typical purple-black color of the ergot sclerotia (PubMed:28955461). The ergochrome gene cluster produces several ergot pigments including the yellow ergochrome secalonic acid and its derivatives, as well as the red anthraquinones endocrocin and clavorubin (PubMed:28955461). The pathway begins with the synthesis of atrochrysone thioester by the polyketide synthase (PKS) CPUR_05437 (By similarity). The atrochrysone carboxyl ACP thioesterase CPUR_05436 then breaks the thioester bond and releases the atrochrysone carboxylic acid from CPUR_05437 (By similarity). The atrochrysone carboxylic acid is then converted to atrochrysone which is further transformed into emodin anthrone (By similarity). The next step is performed by the anthrone oxygenase CPUR_05434 that catalyzes the oxidation of emodinanthrone to emodin (By similarity). Emodin is further modified to yield monodictyphenone via several steps involving CPUR_05427, CPUR_05428, CPUR_05429 and CPUR_05430 (By similarity). The short chain dehydrogenase/reductase CPUR_05418 then catalyzes the C-5 ketoreduction to give the xanthone skeleton of the monomeric units (PubMed:32105084). Ergochromes formation requires further dimerization steps of different xanthone units, probably catalyzed by the cytochrome P450 monooxygenase CPUR_05419 (PubMed:28955461). CPUR_05425, CPUR_05426 and CPUR_05431 are unique to Claviceps, thus it is likely that they are involved in further modification of xanthone units or in their dimerization (PubMed:28955461). The yellow ergochromes and the red anthraquinone pigments endocrocin and clavorubin are products from the same PKS derived precursors and the latter are likely shunt products in the pathway of xanthone biosynthesis (PubMed:28955461). It is proposed that atrochrysone carboxylic acid released from the PKS CPUR_05437 can also be converted to endocrocin anthrone which is further oxidized into endocrocin by CPUR_05435 (By similarity). Endocrocin could be then modified to clavorubin, possibly by CPUR_05423 and CPUR_05431 (PubMed:28955461). Clavorubin is the principal anthraquinone metabolite produced by the cluster with a much higher yield compared to endocrocin (PubMed:28955461).
  Evidence for the pathway: curator inference (PMID:28955461)
Member: Methyltransferase CPUR_05424, gene CPUR_05424, UniProt M1W268, EC 2.1.1.-
  Function: Methyltransferase; part of the ergochrome gene cluster responsible for the typical purple-black color of the ergot sclerotia (PubMed:28955461). The ergochrome gene cluster produces several ergot pigments including the yellow ergochrome secalonic acid and its derivatives, as well as the red anthraquinones endocrocin and clavorubin (PubMed:28955461). The pathway begins with the synthesis of atrochrysone thioester by the polyketide synthase (PKS) CPUR_05437 (By similarity). The atrochrysone carboxyl ACP thioesterase CPUR_05436 then breaks the thioester bond and releases the atrochrysone carboxylic acid from CPUR_05437 (By similarity). The atrochrysone carboxylic acid is then converted to atrochrysone which is further transformed into emodin anthrone (By similarity). The next step is performed by the anthrone oxygenase CPUR_05434 that catalyzes the oxidation of emodinanthrone to emodin (By similarity). Emodin is further modified to yield monodictyphenone via several steps involving CPUR_05427, CPUR_05428, CPUR_05429 and CPUR_05430 (By similarity). The short chain dehydrogenase/reductase CPUR_05418 then catalyzes the C-5 ketoreduction to give the xanthone skeleton of the monomeric units (PubMed:32105084). Ergochromes formation requires further dimerization steps of different xanthone units, probably catalyzed by the cytochrome P450 monooxygenase CPUR_05419 (PubMed:28955461). CPUR_05425, CPUR_05426 and CPUR_05431 are unique to Claviceps, thus it is likely that they are involved in further modification of xanthone units or in their dimerization (PubMed:28955461). The yellow ergochromes and the red anthraquinone pigments endocrocin and clavorubin are products from the same PKS derived precursors and the latter are likely shunt products in the pathway of xanthone biosynthesis (PubMed:28955461). It is proposed that atrochrysone carboxylic acid released from the PKS CPUR_05437 can also be converted to endocrocin anthrone which is further oxidized into endocrocin by CPUR_05435 (By similarity). Endocrocin could be then modified to clavorubin, possibly by CPUR_05423 and CPUR_05431 (PubMed:28955461). Clavorubin is the principal anthraquinone metabolite produced by the cluster with a much higher yield compared to endocrocin (PubMed:28955461).
  Evidence for the pathway: curator inference (PMID:28955461)
Member: Ergochrome gene cluster protein CPUR_05425, gene CPUR_05425, UniProt M1VWN3
  Function: Part of the ergochrome gene cluster responsible for the typical purple-black color of the ergot sclerotia (PubMed:28955461). The ergochrome gene cluster produces several ergot pigments including the yellow ergochrome secalonic acid and its derivatives, as well as the red anthraquinones endocrocin and clavorubin (PubMed:28955461). The pathway begins with the synthesis of atrochrysone thioester by the polyketide synthase (PKS) CPUR_05437 (By similarity). The atrochrysone carboxyl ACP thioesterase CPUR_05436 then breaks the thioester bond and releases the atrochrysone carboxylic acid from CPUR_05437 (By similarity). The atrochrysone carboxylic acid is then converted to atrochrysone which is further transformed into emodin anthrone (By similarity). The next step is performed by the anthrone oxygenase CPUR_05434 that catalyzes the oxidation of emodinanthrone to emodin (By similarity). Emodin is further modified to yield monodictyphenone via several steps involving CPUR_05427, CPUR_05428, CPUR_05429 and CPUR_05430 (By similarity). The short chain dehydrogenase/reductase CPUR_05418 then catalyzes the C-5 ketoreduction to give the xanthone skeleton of the monomeric units (PubMed:32105084). Ergochromes formation requires further dimerization steps of different xanthone units, probably catalyzed by the cytochrome P450 monooxygenase CPUR_05419 (PubMed:28955461). CPUR_05425, CPUR_05426 and CPUR_05431 are unique to Claviceps, thus it is likely that they are involved in further modification of xanthone units or in their dimerization (PubMed:28955461). The yellow ergochromes and the red anthraquinone pigments endocrocin and clavorubin are products from the same PKS derived precursors and the latter are likely shunt products in the pathway of xanthone biosynthesis (PubMed:28955461). It is proposed that atrochrysone carboxylic acid released from the PKS CPUR_05437 can also be converted to endocrocin anthrone which is further oxidized into endocrocin by CPUR_05435 (By similarity). Endocrocin could be then modified to clavorubin, possibly by CPUR_05423 and CPUR_05431 (PubMed:28955461). Clavorubin is the principal anthraquinone metabolite produced by the cluster with a much higher yield compared to endocrocin (PubMed:28955461).
  Evidence for the pathway: curator inference (PMID:28955461)
Member: Ergochrome gene cluster protein CPUR_05426, gene CPUR_05426, UniProt M1WCF2
  Function: Part of the ergochrome gene cluster responsible for the typical purple-black color of the ergot sclerotia (PubMed:28955461). The ergochrome gene cluster produces several ergot pigments including the yellow ergochrome secalonic acid and its derivatives, as well as the red anthraquinones endocrocin and clavorubin (PubMed:28955461). The pathway begins with the synthesis of atrochrysone thioester by the polyketide synthase (PKS) CPUR_05437 (By similarity). The atrochrysone carboxyl ACP thioesterase CPUR_05436 then breaks the thioester bond and releases the atrochrysone carboxylic acid from CPUR_05437 (By similarity). The atrochrysone carboxylic acid is then converted to atrochrysone which is further transformed into emodin anthrone (By similarity). The next step is performed by the anthrone oxygenase CPUR_05434 that catalyzes the oxidation of emodinanthrone to emodin (By similarity). Emodin is further modified to yield monodictyphenone via several steps involving CPUR_05427, CPUR_05428, CPUR_05429 and CPUR_05430 (By similarity). The short chain dehydrogenase/reductase CPUR_05418 then catalyzes the C-5 ketoreduction to give the xanthone skeleton of the monomeric units (PubMed:32105084). Ergochromes formation requires further dimerization steps of different xanthone units, probably catalyzed by the cytochrome P450 monooxygenase CPUR_05419 (PubMed:28955461). CPUR_05425, CPUR_05426 and CPUR_05431 are unique to Claviceps, thus it is likely that they are involved in further modification of xanthone units or in their dimerization (PubMed:28955461). The yellow ergochromes and the red anthraquinone pigments endocrocin and clavorubin are products from the same PKS derived precursors and the latter are likely shunt products in the pathway of xanthone biosynthesis (PubMed:28955461). It is proposed that atrochrysone carboxylic acid released from the PKS CPUR_05437 can also be converted to endocrocin anthrone which is further oxidized into endocrocin by CPUR_05435 (By similarity). Endocrocin could be then modified to clavorubin, possibly by CPUR_05423 and CPUR_05431 (PubMed:28955461). Clavorubin is the principal anthraquinone metabolite produced by the cluster with a much higher yield compared to endocrocin (PubMed:28955461).
  Evidence for the pathway: curator inference (PMID:28955461)
Member: Baeyer-Villiger oxidase CPUR_05427, gene CPUR_05427, UniProt M1WG92, EC 1.-.-.-
  Cofactors: NADPH
  Function: Baeyer-Villiger oxidase; part of the ergochrome gene cluster responsible for the typical purple-black color of the ergot sclerotia (PubMed:28955461). The ergochrome gene cluster produces several ergot pigments including the yellow ergochrome secalonic acid and its derivatives, as well as the red anthraquinones endocrocin and clavorubin (PubMed:28955461). The pathway begins with the synthesis of atrochrysone thioester by the polyketide synthase (PKS) CPUR_05437 (By similarity). The atrochrysone carboxyl ACP thioesterase CPUR_05436 then breaks the thioester bond and releases the atrochrysone carboxylic acid from CPUR_05437 (By similarity). The atrochrysone carboxylic acid is then converted to atrochrysone which is further transformed into emodin anthrone (By similarity). The next step is performed by the anthrone oxygenase CPUR_05434 that catalyzes the oxidation of emodinanthrone to emodin (By similarity). Emodin is further modified to yield monodictyphenone via several steps involving CPUR_05427, CPUR_05428, CPUR_05429 and CPUR_05430 (By similarity). The short chain dehydrogenase/reductase CPUR_05418 then catalyzes the C-5 ketoreduction to give the xanthone skeleton of the monomeric units (PubMed:32105084). Ergochromes formation requires further dimerization steps of different xanthone units, probably catalyzed by the cytochrome P450 monooxygenase CPUR_05419 (PubMed:28955461). CPUR_05425, CPUR_05426 and CPUR_05431 are unique to Claviceps, thus it is likely that they are involved in further modification of xanthone units or in their dimerization (PubMed:28955461). The yellow ergochromes and the red anthraquinone pigments endocrocin and clavorubin are products from the same PKS derived precursors and the latter are likely shunt products in the pathway of xanthone biosynthesis (PubMed:28955461). It is proposed that atrochrysone carboxylic acid released from the PKS CPUR_05437 can also0 be converted to endocrocin anthrone which is further oxidized into endocrocin by CPUR_05435 (By similarity). Endocrocin could be then modified to clavorubin, possibly by CPUR_05423 and CPUR_05431 (PubMed:28955461). Clavorubin is the principal anthraquinone metabolite produced by the cluster with a much higher yield compared to endocrocin (PubMed:28955461).
  Evidence for the pathway: curator inference (PMID:28955461)
Member: Scytalone dehydratase-like protein CPUR_05428, gene CPUR_05428, UniProt M1W851, EC 4.2.1.-
  Function: Scytalone dehydratase-like protein; part of the ergochrome gene cluster responsible for the typical purple-black color of the ergot sclerotia (PubMed:28955461). The ergochrome gene cluster produces several ergot pigments including the yellow ergochrome secalonic acid and its derivatives, as well as the red anthraquinones endocrocin and clavorubin (PubMed:28955461). The pathway begins with the synthesis of atrochrysone thioester by the polyketide synthase (PKS) CPUR_05437 (By similarity). The atrochrysone carboxyl ACP thioesterase CPUR_05436 then breaks the thioester bond and releases the atrochrysone carboxylic acid from CPUR_05437 (By similarity). The atrochrysone carboxylic acid is then converted to atrochrysone which is further transformed into emodin anthrone (By similarity). The next step is performed by the anthrone oxygenase CPUR_05434 that catalyzes the oxidation of emodinanthrone to emodin (By similarity). Emodin is further modified to yield monodictyphenone via several steps involving CPUR_05427, CPUR_05428, CPUR_05429 and CPUR_05430 (By similarity). The short chain dehydrogenase/reductase CPUR_05418 then catalyzes the C-5 ketoreduction to give the xanthone skeleton of the monomeric units (PubMed:32105084). Ergochromes formation requires further dimerization steps of different xanthone units, probably catalyzed by the cytochrome P450 monooxygenase CPUR_05419 (PubMed:28955461). CPUR_05425, CPUR_05426 and CPUR_05431 are unique to Claviceps, thus it is likely that they are involved in further modification of xanthone units or in their dimerization (PubMed:28955461). The yellow ergochromes and the red anthraquinone pigments endocrocin and clavorubin are products from the same PKS derived precursors and the latter are likely shunt products in the pathway of xanthone biosynthesis (PubMed:28955461). It is proposed that atrochrysone carboxylic acid released from the PKS CPUR_05437 can also be converted to endocrocin anthrone which is further oxidized into endocrocin by CPUR_05435 (By similarity). Endocrocin could be then modified to clavorubin, possibly by CPUR_05423 and CPUR_05431 (PubMed:28955461). Clavorubin is the principal anthraquinone metabolite produced by the cluster with a much higher yield compared to endocrocin (PubMed:28955461).
  Evidence for the pathway: curator inference (PMID:28955461)
Member: Short chain dehydrogenase CPUR_05429, gene CPUR_05429, UniProt M1W270, EC 1.1.1.-
  Function: Short chain dehydrogenase; part of the ergochrome gene cluster responsible for the typical purple-black color of the ergot sclerotia (PubMed:28955461). The ergochrome gene cluster produces several ergot pigments including the yellow ergochrome secalonic acid and its derivatives, as well as the red anthraquinones endocrocin and clavorubin (PubMed:28955461). The pathway begins with the synthesis of atrochrysone thioester by the polyketide synthase (PKS) CPUR_05437 (By similarity). The atrochrysone carboxyl ACP thioesterase CPUR_05436 then breaks the thioester bond and releases the atrochrysone carboxylic acid from CPUR_05437 (By similarity). The atrochrysone carboxylic acid is then converted to atrochrysone which is further transformed into emodin anthrone (By similarity). The next step is performed by the anthrone oxygenase CPUR_05434 that catalyzes the oxidation of emodinanthrone to emodin (By similarity). Emodin is further modified to yield monodictyphenone via several steps involving CPUR_05427, CPUR_05428, CPUR_05429 and CPUR_05430 (By similarity). The short chain dehydrogenase/reductase CPUR_05418 then catalyzes the C-5 ketoreduction to give the xanthone skeleton of the monomeric units (PubMed:32105084). Ergochromes formation requires further dimerization steps of different xanthone units, probably catalyzed by the cytochrome P450 monooxygenase CPUR_05419 (PubMed:28955461). CPUR_05425, CPUR_05426 and CPUR_05431 are unique to Claviceps, thus it is likely that they are involved in further modification of xanthone units or in their dimerization (PubMed:28955461). The yellow ergochromes and the red anthraquinone pigments endocrocin and clavorubin are products from the same PKS derived precursors and the latter are likely shunt products in the pathway of xanthone biosynthesis (PubMed:28955461). It is proposed that atrochrysone carboxylic acid released from the PKS CPUR_05437 can also be converted to endocrocin anthrone which is further oxidized into endocrocin by CPUR_05435 (By similarity). Endocrocin could be then modified to clavorubin, possibly by CPUR_05423 and CPUR_05431 (PubMed:28955461). Clavorubin is the principal anthraquinone metabolite produced by the cluster with a much higher yield compared to endocrocin (PubMed:28955461).
  Evidence for the pathway: curator inference (PMID:28955461)
Member: Monoogygenase CPUR_05431, gene CPUR_05431, UniProt M1WCF5, EC 1.1.1.-
  Cofactors: FAD
  Function: Monoogygenase; part of the ergochrome gene cluster responsible for the typical purple-black color of the ergot sclerotia (PubMed:28955461). The ergochrome gene cluster produces several ergot pigments including the yellow ergochrome secalonic acid and its derivatives, as well as the red anthraquinones endocrocin and clavorubin (PubMed:28955461). The pathway begins with the synthesis of atrochrysone thioester by the polyketide synthase (PKS) CPUR_05437 (By similarity). The atrochrysone carboxyl ACP thioesterase CPUR_05436 then breaks the thioester bond and releases the atrochrysone carboxylic acid from CPUR_05437 (By similarity). The atrochrysone carboxylic acid is then converted to atrochrysone which is further transformed into emodin anthrone (By similarity). The next step is performed by the anthrone oxygenase CPUR_05434 that catalyzes the oxidation of emodinanthrone to emodin (By similarity). Emodin is further modified to yield monodictyphenone via several steps involving CPUR_05427, CPUR_05428, CPUR_05429 and CPUR_05430 (By similarity). The short chain dehydrogenase/reductase CPUR_05418 then catalyzes the C-5 ketoreduction to give the xanthone skeleton of the monomeric units (PubMed:32105084). Ergochromes formation requires further dimerization steps of different xanthone units, probably catalyzed by the cytochrome P450 monooxygenase CPUR_05419 (PubMed:28955461). CPUR_05425, CPUR_05426 and CPUR_05431 are unique to Claviceps, thus it is likely that they are involved in further modification of xanthone units or in their dimerization (PubMed:28955461). The yellow ergochromes and the red anthraquinone pigments endocrocin and clavorubin are products from the same PKS derived precursors and the latter are likely shunt products in the pathway of xanthone biosynthesis (PubMed:28955461). It is proposed that atrochrysone carboxylic acid released from the PKS CPUR_05437 can also be converted to endocrocin anthrone which is further oxidized into endocrocin by CPUR_05435 (By similarity). Endocrocin could be then modified to clavorubin, possibly by CPUR_05423 and CPUR_05431 (PubMed:28955461). Clavorubin is the principal anthraquinone metabolite produced by the cluster with a much higher yield compared to endocrocin (PubMed:28955461).
  Evidence for the pathway: curator inference (PMID:28955461)
Member: Atrochrysone carboxyl ACP thioesterase CPUR_05436, gene CPUR_05436, UniProt M1WCF7, EC 3.1.2.-
  (3R)-atrochrysone 2-carbonyl-[ACP] + H2O => (3R)-atrochrysone 2-carboxylate + holo-[ACP] + H(+) [RHEA:64236] PMID:28955461
  Cofactors: Zn(2+)
  Function: Atrochrysone carboxyl ACP thioesterase; part of the ergochrome gene cluster responsible for the typical purple-black color of the ergot sclerotia (PubMed:28955461). The ergochrome gene cluster produces several ergot pigments including the yellow ergochrome secalonic acid and its derivatives, as well as the red anthraquinones endocrocin and clavorubin (PubMed:28955461). The pathway begins with the synthesis of atrochrysone thioester by the polyketide synthase (PKS) CPUR_05437 (By similarity). The atrochrysone carboxyl ACP thioesterase CPUR_05436 then breaks the thioester bond and releases the atrochrysone carboxylic acid from CPUR_05437 (By similarity). The atrochrysone carboxylic acid is then converted to atrochrysone which is further transformed into emodin anthrone (By similarity). The next step is performed by the anthrone oxygenase CPUR_05434 that catalyzes the oxidation of emodinanthrone to emodin (By similarity). Emodin is further modified to yield monodictyphenone via several steps involving CPUR_05427, CPUR_05428, CPUR_05429 and CPUR_05430 (By similarity). The short chain dehydrogenase/reductase CPUR_05418 then catalyzes the C-5 ketoreduction to give the xanthone skeleton of the monomeric units (PubMed:32105084). Ergochromes formation requires further dimerization steps of different xanthone units, probably catalyzed by the cytochrome P450 monooxygenase CPUR_05419 (PubMed:28955461). CPUR_05425, CPUR_05426 and CPUR_05431 are unique to Claviceps, thus it is likely that they are involved in further modification of xanthone units or in their dimerization (PubMed:28955461). The yellow ergochromes and the red anthraquinone pigments endocrocin and clavorubin are products from the same PKS derived precursors and the latter are likely shunt products in the pathway of xanthone biosynthesis (PubMed:28955461). It is proposed that atrochrysone carboxylic acid released from the PKS CPUR_05437 can also be converted to endocrocin anthrone which is further oxidized into endocrocin by CPUR_05435 (By similarity). Endocrocin could be then modified to clavorubin, possibly by CPUR_05423 and CPUR_05431 (PubMed:28955461). Clavorubin is the principal anthraquinone metabolite produced by the cluster with a much higher yield compared to endocrocin (PubMed:28955461).
  Evidence for the pathway: curator inference (PMID:28955461)
Member: Non-reducing polyketide synthase CPUR_05437, gene CPUR_05437, UniProt M1WG96, EC 2.3.1.-
  holo-[ACP] + 8 malonyl-CoA + 8 H(+) => (3R)-atrochrysone 2-carbonyl-[ACP] + 8 CO2 + 8 CoA + 2 H2O [RHEA:64232] PMID:28955461
  Function: Non-reducing polyketide synthase; part of the ergochrome gene cluster responsible for the typical purple-black color of the ergot sclerotia (PubMed:28955461). The ergochrome gene cluster produces several ergot pigments including the yellow ergochrome secalonic acid and its derivatives, as well as the red anthraquinones endocrocin and clavorubin (PubMed:28955461). The pathway begins with the synthesis of atrochrysone thioester by the polyketide synthase (PKS) CPUR_05437 (By similarity). The atrochrysone carboxyl ACP thioesterase CPUR_05436 then breaks the thioester bond and releases the atrochrysone carboxylic acid from CPUR_05437 (By similarity). The atrochrysone carboxylic acid is then converted to atrochrysone which is further transformed into emodin anthrone (By similarity). The next step is performed by the anthrone oxygenase CPUR_05434 that catalyzes the oxidation of emodinanthrone to emodin (By similarity). Emodin is further modified to yield monodictyphenone via several steps involving CPUR_05427, CPUR_05428, CPUR_05429 and CPUR_05430 (By similarity). The short chain dehydrogenase/reductase CPUR_05418 then catalyzes the C-5 ketoreduction to give the xanthone skeleton of the monomeric units (PubMed:32105084). Ergochromes formation requires further dimerization steps of different xanthone units, probably catalyzed by the cytochrome P450 monooxygenase CPUR_05419 (PubMed:28955461). CPUR_05425, CPUR_05426 and CPUR_05431 are unique to Claviceps, thus it is likely that they are involved in further modification of xanthone units or in their dimerization (PubMed:28955461). The yellow ergochromes and the red anthraquinone pigments endocrocin and clavorubin are products from the same PKS derived precursors and the latter are likely shunt products in the pathway of xanthone biosynthesis (PubMed:28955461). It is proposed that atrochrysone carboxylic acid released from the PKS CPUR_05437 can also be converted to endocrocin anthrone which is further oxidized into endocrocin by CPUR_05435 (By similarity). Endocrocin could be then modified to clavorubin, possibly by CPUR_05423 and CPUR_05431 (PubMed:28955461). Clavorubin is the principal anthraquinone metabolite produced by the cluster with a much higher yield compared to endocrocin (PubMed:28955461).
  Evidence for the pathway: experimental (PMID:28955461)
